LPS lipid A biosynthesis in Prochlorococcus marinus (strain AS9601)

Class: Bacterial outer membrane biogenesis

Member: Bifunctional protein GlmU, gene glmU (A9601_06671), UniProt A2BQ92, EC 2.7.7.23, 2.3.1.157
  alpha-D-glucosamine 1-phosphate + acetyl-CoA = N-acetyl-alpha-D-glucosamine 1-phosphate + CoA + H(+) [RHEA:13725]
  N-acetyl-alpha-D-glucosamine 1-phosphate + UTP + H(+) = UDP-N-acetyl-alpha-D-glucosamine + diphosphate [RHEA:13509]
  Cofactors: Mg(2+)
  Location: Cytoplasm
  Evidence for the pathway: by sequence model
